Relations of Homo sapiens CERS1 in Comparative Toxicogenomics Database, through Pathway Commons

CERS1 is affected by 4,4'-sulfonyldiphenol [PMID 31601247]; Delta(9)-tetrahydrocannabinol [PMID 29691375]; Resveratrol [PMID 20401667]; aldehyde [PMID 25014914]; aristolochic acid A [PMID 33212167]; benzo[a]pyrene [PMID 27901495]; bisphenol A [PMID 31601247]; bisphenol F [PMID 31601247]; butanal [PMID 26079696]; cisplatin [PMID 27392435]; fulvestrant [PMID 31601247]; methylmercury chloride [PMID 28001369]; pentanal [PMID 26079696]; propanal [PMID 26079696]; valproic acid [PMID 25979313, 29154799].